N-stearoylsphingomyelin
Mus musculus, Comparative Toxicogenomics Database, MeSH C033173

Interactions in context:
- [LIPC gene mutant form co-treated with LIPG gene mutant form] results in increased abundance of N-stearoylsphingomyelin (PMID 24777581)
